Organism: Lactobacillus fermentum IFO 3956
Source: RegPrecise 3
Regulator type: RNA regulatory element
Size: 13 genes in 6 operons
Method: comparative genomics reconstruction; positions are relative to the first gene's start codon

Regulated operons:
- metQ2-msrA. Element: GAAAAGTTAGAAAGA... at -284 (score 72.8). Genes: metQ2 (LAF_0793): Methionine ABC transporter substrate-binding protein; msrA (LAF_0794): Peptide methionine sulfoxide reductase MsrA (EC 1.8.4.11).
- metB-metI. Element: TGTTCACGTTGATGA... at -280 (score 76.1). Genes: metB (LAF_0814): Cystathionine gamma-lyase (EC 4.4.1.1); metI (LAF_0815): Cystathionine gamma-synthase (EC 2.5.1.48).
- metQ-metN-metP-hmrB. Element: AAAACATATCGAAAA... at -317 (score 90.3). Genes: metQ (LAF_0053): Methionine ABC transporter substrate-binding protein; metN (LAF_0054): Methionine ABC transporter ATP-binding protein; metP (LAF_0055): Methionine ABC transporter permease protein; hmrB (LAF_0056): N-acyl-L-amino acid amidohydrolase.
- metE2. Element: ATAAGTTGCTGAGAA... at -328 (score 81.7). Genes: metE2 (LAF_0302): Methionine synthase II, vitamin-B12 independent (EC 2.1.1.14).
- metA-hom. Element: ATAAATTTCGTTGAT... at -274 (score 80.5). Genes: metA (LAF_0826): Homoserine O-succinyltransferase (EC 2.3.1.46); hom (LAF_0825): Homoserine dehydrogenase (EC 1.1.1.3).
- metE2-rhc. Element: AGAAACAGCTGAGAA... at -316 (score 72.1). Genes: metE2 (LAF_1601): Methionine synthase II, vitamin-B12 independent (EC 2.1.1.14); rhc (LAF_1600): S-ribosylhomocysteine lyase (EC 4.4.1.21) / Autoinducer-2 production protein LuxS.

Regulon: T-box(Met) regulon
Biological process: Amino acid metabolism
Effector: Met-tRNA
Regulator family: RF00230
Regulog: T-box(Met) - Lactobacillaceae
